Analytical approach overview
Plasma proteome correlations with liver stiffness in pediatric cholestasis implicate epithelial to mesenchymal transition. Benjamin L. Shneider, et al. Hepatol Commun. 2025 Oct;9(10). PMC12483069, F1

Analytical approach overview. Blood samples were collected from participants with biliary atresia (BA), alpha-1 antitrypsin deficiency (A1AT), and Alagille syndrome (ALGS); liver stiffness measurement (LSM) was assessed using VCTE; protein expression was measured using the SomaScan aptamer-based platform. A cohort of healthy pediatric participants evaluated for constipation without evident liver disease was recruited as normal pediatric controls for the proteomic analyses. Protein expression was correlated with LSM. Network analysis was conducted for each disease using WGCNA. LSM was predicted using machine learning regression. Informative proteins were characterized by enriched pathways, protein–protein interaction networks, and cell-type annotation. The expression of selected proteins was confirmed by ELISA. Association of proteins and clinical features with liver transplant outcome was evaluated using survival analysis. Created in BioRender https://BioRender.com/47unsns). Abbreviations: APRI, aspartate aminotransferase to platelet ratio index; GGTP, gamma-glutamyl transpeptidase; GPR, gamma-glutamyl transpeptidase to platelet ratio; INR, international normalized ratio; KNN, k-nearest neighbor; RF, random forest; SVM, support vector machine; VCTE, vibration-controlled transient elastography; WGCNA, weighted gene correlation network analysis

Automatic matches of the figure's words to Homo sapiens gene names (unchecked): PLXNB2, SVEP1, VCAM1
